Organism: Mus musculus

Ligands in cell-cell communication lists:
1. Nts (Neurotensin/neuromedin N): listed by Baccin 2020, Cain 2020, CellChatDB v2, CellTalkDB, ConnectomeDB2025, LIANA mouse consensus, NeuronChatDB, NicheNet v1, OmniPath ligrecextra, Skelly 2018, Yuzwa 2016; NTS signalling; secreted signaling; KEGG: mmu04080; Neuropeptide; inferred from the human pair; stimulation; secreted ligand; curators' verdict: not expressed; PMID 24121693, 10930533, 11559354, 11801734, 11811984, 1331689, 16087676, 1694443, 23140271, 11723247, 17620610, 23597562, 31945771
2. Agt (Angiotensinogen): listed by NicheNet v1; predicted
3. Anxa1 (Annexin A1): listed by NicheNet v1; predicted
4. App (Amyloid-beta precursor protein): listed by NicheNet v1; predicted
5. Avp (Vasopressin-neurophysin 2-copeptin): listed by NicheNet v1; predicted
6. Cck (Cholecystokinin): listed by NicheNet v1; predicted
7. Edn1 (Endothelin-1): listed by NicheNet v1; predicted
8. Edn2 (Endothelin-2): listed by NicheNet v1; predicted
9. Edn3 (Endothelin-3): listed by NicheNet v1; predicted
10. F2 (Prothrombin): listed by NicheNet v1; predicted
11. Gast (Gastrin): listed by NicheNet v1; predicted
12. Gcg (Pro-glucagon): listed by NicheNet v1; predicted
13. Ghrl (Appetite-regulating hormone): listed by NicheNet v1; predicted
14. Gnrh1 (Progonadoliberin-1): listed by NicheNet v1; predicted
15. Grp (Gastrin-releasing peptide): listed by NicheNet v1; predicted
16. Hcrt (Hypocretin neuropeptide precursor): listed by NicheNet v1; predicted
17. Kiss1 (Metastasis-suppressor KiSS-1): listed by NicheNet v1; predicted
18. Kng1 (Kininogen-1): listed by NicheNet v1; predicted
19. Nmb (Neuromedin-B): listed by NicheNet v1; predicted
20. Nms (Neuromedin-S): listed by NicheNet v1; predicted
21. Nmu (Neuromedin-U): listed by NicheNet v1; predicted
22. Npff (Pro-FMRFamide-related neuropeptide FF): listed by NicheNet v1; predicted
23. Nps (Neuropeptide S): listed by NicheNet v1; predicted
24. Oxt (Oxytocin-neurophysin 1): listed by NicheNet v1; predicted
25. Pmch (Pro-MCH): listed by NicheNet v1; predicted
26. Prok1 (Prokineticin-1): listed by NicheNet v1; predicted
27. Prok2 (Prokineticin-2): listed by NicheNet v1; predicted
28. Qrfp (Orexigenic neuropeptide QRFP): listed by NicheNet v1; predicted
29. Saa1 (Serum amyloid A-1 protein): listed by NicheNet v1; predicted
30. Tac1 (Protachykinin-1): listed by NicheNet v1; predicted
31. Tac2: listed by NicheNet v1; predicted
32. Trh (Pro-thyrotropin-releasing hormone): listed by NicheNet v1; predicted
33. Uts2 (Urotensin-2): listed by NicheNet v1; predicted
34. Uts2b (Urotensin-2B): listed by NicheNet v1; predicted
35. Xcl1 (Lymphotactin): listed by NicheNet v1; predicted

Receptor: Ntsr1
Protein name: Neurotensin receptor type 1